# FAM86C1P
Organism: Homo sapiens
Identifier: Q9NVL1
Protein name: Putative protein FAM86C1P

Regulation collected from pathway and interaction resources:
1. AR (Androgen receptor) regulates transcription of FAM86C1P [HTRIdb; PMID 20610535]
2. Binding partners, no direction known: SAT1 [HPRD, HuRI, SPIKE; PMID 16189514, 17145710]

Intercellular roles and location: intracellular